Reductive acetyl-CoA pathway (Wood-Ljungdahl pathway)
KEGG module M00377
Class: Pathway modules > Energy metabolism > Carbon fixation

## Reaction steps
1) CO2 => CO. CO + H2O + 2 Oxidized ferredoxin <=> CO2 + 2 Reduced ferredoxin + 2 H+ (R07157, EC 1.2.7.4); catalysed by anaerobic carbon-monoxide dehydrogenase catalytic subunit (cooS, acsA, K00198).
2) From the substrate of step 1: CO2 => Formate. Formate + NADP+ <=> CO2 + NADPH + H+ (R00134, EC 1.17.1.10); catalysed by formate dehydrogenase (NADP+) alpha subunit (fdhA, K05299), formate dehydrogenase (NADP+) beta subunit (fdhB, K15022). Alternatively: CO2 + Hydrogen <=> Formate (R12754, EC 1.17.98.5, 1.17.98.-); catalysed by formate dehydrogenase (hydrogenase) / hydrogen-dependent carbon dioxide reductase (fdhF, K22015), iron hydrogenase HydA2 (hydA2, K25123), FeS-containing electron transfer protein (hycB, K25124). Genes: E. coli fdhF.
3) Formate + Tetrahydrofolate => 10-Formyltetrahydrofolate. Tetrahydrofolate + Formate + ATP <=> ADP + Orthophosphate + 10-Formyltetrahydrofolate (R00943, EC 6.3.4.3); catalysed by formate--tetrahydrofolate ligase (fhs, K01938). Genes: Arabidopsis THFS.
4) 10-Formyltetrahydrofolate => 5,10-Methenyltetrahydrofolate. 5,10-Methenyltetrahydrofolate + H2O <=> 10-Formyltetrahydrofolate + H+ (R01655, EC 3.5.4.9); catalysed by methylenetetrahydrofolate dehydrogenase (NADP+) / methenyltetrahydrofolate cyclohydrolase (folD, K01491), methenyltetrahydrofolate cyclohydrolase (fchA, K01500). Genes: Arabidopsis AT2G38660, AT3G12290, AT4G00600, EMB3127; E. coli folD.
5) 5,10-Methenyltetrahydrofolate => 5,10-Methylenetetrahydrofolate. 5,10-Methylenetetrahydrofolate + NADP+ <=> 5,10-Methenyltetrahydrofolate + NADPH (R01220, EC 1.5.1.5); catalysed by methylenetetrahydrofolate dehydrogenase (NADP+) / methenyltetrahydrofolate cyclohydrolase (folD, K01491). Genes: Arabidopsis AT2G38660, AT3G12290, AT4G00600, EMB3127; E. coli folD.
6) 5,10-Methylenetetrahydrofolate => 5-Methyltetrahydrofolate. 5-Methyltetrahydrofolate + NAD+ <=> 5,10-Methylenetetrahydrofolate + NADH + H+ (R07168, EC 1.5.1.20, 1.5.1.54); catalysed by methylenetetrahydrofolate reductase (NADH) (metF, MTHFR, K00297). Genes: human MTHFR; Arabidopsis MTHFR2, MTHFR1; E. coli metF.
7) CO + 5-Methyltetrahydrofolate => Tetrahydrofolate + Acetyl-CoA. 5-Methyltetrahydrofolate + Co(I) corrinoid protein + H+ <=> Methyl-Co(III) corrinoid protein + Tetrahydrofolate (R02289, EC 2.1.1.258, 2.1.1.378, 2.1.1.385); then Acetyl-CoA + Co(I) corrinoid protein + H+ <=> CO + Methyl-Co(III) corrinoid protein + CoA (R08433, EC 2.3.1.169); catalysed by 5-methyltetrahydrofolate corrinoid/iron sulfur protein methyltransferase (acsE, K15023), acetyl-CoA synthase (acsB, K14138). Alternatively: Tetrahydrofolate + Acetyl-CoA <=> 5-Methyltetrahydrofolate + CoA + CO (R10243, EC 2.1.1.258, 2.3.1.169); catalysed by acetyl-CoA decarbonylase/synthase, CODH/ACS complex subunit delta (cdhD, acsD, K00194), acetyl-CoA decarbonylase/synthase, CODH/ACS complex subunit gamma (cdhE, acsC, K00197), acetyl-CoA synthase (acsB, K14138), 5-methyltetrahydrofolate corrinoid/iron sulfur protein methyltransferase (acsE, K15023).

## Required orthologs, block by block
1) anaerobic carbon-monoxide dehydrogenase catalytic subunit (cooS, acsA, K00198)
2) [complex of formate dehydrogenase (NADP+) alpha subunit (fdhA, K05299) + optionally formate dehydrogenase (NADP+) beta subunit (fdhB, K15022)] or [complex of formate dehydrogenase (hydrogenase) / hydrogen-dependent carbon dioxide reductase (fdhF, K22015) + iron hydrogenase HydA2 (hydA2, K25123) + FeS-containing electron transfer protein (hycB, K25124)]
3) formate--tetrahydrofolate ligase (fhs, K01938)
4) complex of methylenetetrahydrofolate dehydrogenase (NADP+) / methenyltetrahydrofolate cyclohydrolase (folD, K01491) + optionally methenyltetrahydrofolate cyclohydrolase (fchA, K01500)
5) complex of methylenetetrahydrofolate reductase (NADH) (metF, MTHFR, K00297) + optionally methylenetetrahydrofolate reductase (NADH) small subunit (metV, K25007) + optionally ion-translocating oxidoreductase complex subunit C (rnfC2, K25008)
6) 5-methyltetrahydrofolate corrinoid/iron sulfur protein methyltransferase (acsE, K15023)
7) complex of acetyl-CoA synthase (acsB, K14138) + acetyl-CoA decarbonylase/synthase, CODH/ACS complex subunit gamma (cdhE, acsC, K00197) + acetyl-CoA decarbonylase/synthase, CODH/ACS complex subunit delta (cdhD, acsD, K00194)

## Logical definition
K00198 (K05299-K15022,K22015+K25123+K25124) K01938 K01491-K01500 K00297-K25007-K25008 K15023 K14138+K00197+K00194

## Organisms with the complete set
- 76 genomes: Bacteria 76
- Including Desulfomarina profundi, Desulfatibacillum aliphaticivorans, Desulforapulum autotrophicum, Desulfobacula toluolica, Desulfosarcina ovata subsp. sediminis, Desulfosarcina alkanivorans

## Pathways
- Carbon fixation pathways in prokaryotes (map00720)
- Metabolic pathways (map01100)
- Microbial metabolism in diverse environments (map01120)
- Carbon metabolism (map01200)

## References
- Ljungdahl LG. The autotrophic pathway of acetate synthesis in acetogenic bacteria. Annu Rev Microbiol 40:415-50 (1986) PMID:3096193
